Pathway figure: Photoreceptor metabolism cycles between an anaerobic light cycle and an aerobic dark cycle associated with phototransduction through PDE6 activities and mediated by SIRT6 and HIFlA
Paper: Treatment of Macular Degeneration with Sildenafil: Results of a Two-Year Trial. D. Jackson Coleman, et al. Ophthalmologica. ;240(1):45-54. PMC7597673, Fig. 9
Candidate Homo sapiens genes, from OCR of the figure and alias matching: SIRT6, MTOR, HIF1A

Caption: Photoreceptor metabolism cycles between an anaerobic light cycle and an aerobic dark cycle associated with phototransduction through PDE6 activities and mediated by SIRT6 and HIFlα. In the dark cycle, photoreceptor metabolism is similar to neurons. Glucose is metabolized via oxidative phosphorylation, generating NADH/NADPH, ATP to fuel the CNG channels for continuous depolarization to activate secondary neurons, and also producing ROS. SIRT6 acts as the driver of aerobic respiration; SIRT6 inhibits HIFlα to prevent transcription of glycolysis enzymes including PDK and PFK-1 and to promote oxidative phosphorylation. In the light cycle, photoreceptor metabolism is similar to that of cancer cells in the Warburg effect. Glucose undergoes glycolysis to form pyruvate and lactic acid, and glucose also enters the pentose phosphate pathway, generating several molecules of NADPH. NADPH is used for anabolic production of fatty acids, proteins, nucleic acids, and 11-cis retinal. Light activates the phototransduction pathway through high PDE6, and energy consumption is 4 times less than in the dark cycle. ADP, adenosine diphosphate; ATP, adenosine triphosphate; HIFlα, hypoxia-in-ducible factor lα; ROS, reactive oxygen species; TCA, tricarboxylic acid; NADH, nicotinamide adenine dinucleotide (reduced); NAD+, nicotinamide adenine dinucleotide (oxidized); PDK, pyruvate dehydrogenase kinase; PFK-1, phosphofructokinase-1; NADPH, nicotinamide adenine dinucleotide phosphate; Ser, serine; Gly, glycine; GSSG, glutathione disulfide; GSH, glutathione.
